Organism: Aspergillus nidulans FGSC A4
Core enzymes: PT (DMATS)

Genes, in cluster order
- nptA (ANIA_11080; XP_050468103.1; 434 aa, -): DMATS-type prenyltransferase NptA

References: PMID 23248299, doi:10.1073/pnas.1205532110

The cluster makes nidulanin A (FunBGCs FBGC00349).